Candidate Homo sapiens genes, from OCR of the figure and alias matching: FGF2, FGF13, MAP2K2, MAP2K1, MAPK1, MAPK3, PDP1, DLAT, DLD, PDHA1, PDHA2, PDHB, PDHX, NANOG

Caption: FGF2–MEK1/2–ERK1/2–ROS–PDH axis controls histone acetylation and NANOG expression under physiological oxygen conditions in hPSCs. This schematic model summarizes the mechanism uncovered in this study. Under low oxygen conditions (5% O2), FGF2 signaling reduces intracellular ROS levels through the MEK1/2–ERK1/2 pathway. This redox modulation activates pyruvate dehydrogenase (PDH), enhancing mitochondrial production of Ac-CoA, a key substrate for histone acetylation. The resulting increase in histone H3 acetylation promotes the expression of NANOG, a core pluripotency transcription factor. These effects are specific to 5% O2 and absent at 21% O2, highlighting the physiological relevance of oxygen tension in pluripotency regulation
Paper: FGF2 supports NANOG expression via pyruvate dehydrogenase–dependent histone acetylation under low oxygen conditions. Petr Fojtík, et al. Front Cell Dev Biol. 2025;13(NA). PMC12602506, F6
Pathway figure: FGF2–MEK1/2–ERK1/2–ROS–PDH axis controls histone acetylation and NANOG expression under physiological oxygen conditions in hPSCs
